# ACADSB deficiency
KEGG variant 36v1, Homo sapiens
Type: Loss of function
Gene: ACADSB  acyl-CoA dehydrogenase short/branched chain

[Variations]
  mutations; OmimVar: 600301

[Networks]
  Valine, leucine and isoleucine degradation (nt06024)

[Diseases]
  SBCAD deficiency (H00375)

[References]
  Andresen BS et al. Isolated 2-methylbutyrylglycinuria caused by short/branched-chain acyl-CoA dehydrogenase deficiency: identification of a new enzyme defect, resolution of its molecular basis, and evidence for distinct acyl-CoA dehydrogenases in isoleucine and valine metabolism. Am J Hum Genet 67:1095-103 (2000) doi:10.1086/303105
